Organism: Methanobrevibacter smithii ATCC 35061
EC: 2.7.6.1
Specific function: Involved in the biosynthesis of the central metabolite phospho-alpha-D-ribosyl-1-pyrophosphate (PRPP) via the transfer of pyrophosphoryl group from ATP to 1-hydroxyl of ribose-5-phosphate (Rib-5-P).
Domains: Pribosyltran (PF00156), Pribosyltran_N (PF13793)

Associated metabolites
ribose-5-phosphate

Pathways
5-phospho-alpha-D-ribose 1-diphosphate biosynthesis; Biosynthesis of amino acids (map01230); Biosynthesis of secondary metabolites (map01110); Carbon metabolism (map01200); Microbial metabolism in diverse environments (map01120); Pentose phosphate pathway (map00030); Purine metabolism (map00230)

Gene Ontology
Biological process: nucleotide biosynthetic process; nucleoside metabolic process; 5-phosphoribose 1-diphosphate biosynthetic process; ribonucleoside monophosphate biosynthetic process
Cellular component: cytoplasm
Molecular function: magnesium ion binding; ATP binding; kinase activity; ribose phosphate diphosphokinase activity

References
PMID 17563350

Protein: Ribose-phosphate pyrophosphokinase (gene PRS, UniProt A5UNK4, HMDBP14169); also called RPPK, 5-phospho-D-ribosyl alpha-1-diphosphate, Phosphoribosyl diphosphate synthase, Phosphoribosyl pyrophosphate synthase, P-Rib-PP synthase, PRPP synthase, PRPPase